# CDCA5-PDS5A-RAD21-SMC1A-PDS5B-SMC3 complex

Organism: Homo sapiens

## Subunits
Sororin (CDCA5, UniProt Q96FF9). Regulator of sister chromatid cohesion in mitosis stabilizing cohesin complex association with chromatin. May antagonize the action of WAPAL which stimulates cohesin dissociation from chromatin. Cohesion ensures that chromosome partitioning is accurate in both meiotic and mitotic cells and plays an important role in DNA repair. Required for efficient DNA double-stranded break repair.
Sister chromatid cohesion protein PDS5 homolog A (PDS5A, UniProt Q29RF7). Probable regulator of sister chromatid cohesion in mitosis which may stabilize cohesin complex association with chromatin. May couple sister chromatid cohesion during mitosis to DNA replication. Cohesion ensures that chromosome partitioning is accurate in both meiotic and mitotic cells and plays an important role in DNA repair.
Sister chromatid cohesion protein PDS5 homolog B (PDS5B, UniProt Q9NTI5). Regulator of sister chromatid cohesion in mitosis which may stabilize cohesin complex association with chromatin. May couple sister chromatid cohesion during mitosis to DNA replication. Cohesion ensures that chromosome partitioning is accurate in both meiotic and mitotic cells and plays an important role in DNA repair. Plays a role in androgen-induced proliferative arrest in prostate cells.
Double-strand-break repair protein rad21 homolog (RAD21, UniProt O60216). Cleavable component of the cohesin complex, involved in chromosome cohesion during cell cycle, in DNA repair, and in apoptosis. The cohesin complex is required for the cohesion of sister chromatids after DNA replication. The cohesin complex apparently forms a large proteinaceous ring within which sister chromatids can be trapped. At metaphase-anaphase transition, this protein is cleaved by separase/ESPL1 and dissociates from chromatin, allowing sister chromatids to segregate. The cohesin complex may also play a role in spindle pole assembly during mitosis. Also plays a role in apoptosis, via its cleavage by caspase-3/CASP3 or caspase-7/CASP7 during early steps of apoptosis: the C-terminal 64 kDa cleavage product may act as a nuclear signal to initiate cytoplasmic events involved in the apoptotic pathway.
Structural maintenance of chromosomes protein 1A (SMC1A, UniProt Q14683). Involved in chromosome cohesion during cell cycle and in DNA repair. Central component of cohesin complex. The cohesin complex is required for the cohesion of sister chromatids after DNA replication. The cohesin complex apparently forms a large proteinaceous ring within which sister chromatids can be trapped. At anaphase, the complex is cleaved and dissociates from chromatin, allowing sister chromatids to segregate. The cohesin complex may also play a role in spindle pole assembly during mitosis. Involved in DNA repair via its interaction with BRCA1 and its related phosphorylation by ATM, or via its phosphorylation by ATR. Works as a downstream effector both in the ATM/NBS1 branch and in the ATR/MSH2 branch of S-phase checkpoint.
Structural maintenance of chromosomes protein 3 (SMC3, UniProt Q9UQE7). Central component of cohesin, a complex required for chromosome cohesion during the cell cycle. The cohesin complex may form a large proteinaceous ring within which sister chromatids can be trapped. At anaphase, the complex is cleaved and dissociates from chromatin, allowing sister chromatids to segregate. Cohesion is coupled to DNA replication and is involved in DNA repair. The cohesin complex plays also an important role in spindle pole assembly during mitosis and in chromosomes movement.